Reaction: 2-Hydroxy-6-oxo-(2'-aminophenyl)-hexa-2,4-dienoate (MNXM1369205) = 2'-aminobiphenyl-2,3-diol (MNXM2173) + O2 (MNXM735438)
Mass and charge balanced.

The same reaction in each source database:
- KEGG: 2'-Aminobiphenyl-2,3-diol + Oxygen <=> 2-Hydroxy-6-oxo-(2'-aminophenyl)-hexa-2,4-dienoate
- MetaCyc: 2'-aminobiphenyl-2,3-diol + dioxygen => H+ + (2E,4E)-6-(2-aminophenyl)-2-hydroxy-6-oxohexa-2,4-dienoate

Names: biphenyl-2,3-diol 1,2-dioxygenase
EC numbers: 1.13.11.-; 1.13.11.39 (biphenyl-2,3-diol 1,2-dioxygenase)
Source identifiers: KEGG R05415, MetaCyc RXN-11542
MetaNetX MNXR197373
